Regulon: NiaR regulon
Species: Streptococcus sanguinis SK36
Database: RegPrecise 3
Biological process: NAD biosynthesis
Effector: Niacin
Regulator family: NiaR
Regulator locus tag: SSA_1349
Regulog: NiaR - Streptococcaceae
Regulator type: Transcription factor
Regulation mode: repressor
Size: 1 genes in 1 operons
Method: comparative genomics reconstruction; positions are relative to the first gene's start codon

Regulated operons:
Operon niaX
  Site: TACTAGTGTATATACAGATAAA at -33 (score 6.5)
  niaX (SSA_1348): Substrate-specific component NiaX of predicted niacin ECF transporter
